MAD1 (SGD:S000003054)
GO-CAM causal activity model. Organism: Saccharomyces cerevisiae S288C.

Annotated activities:
- MAD1 acts in mitotic DNA integrity checkpoint signaling [genetic interaction: PMID 16651657]
- MAD1 acts in mitotic spindle assembly checkpoint signaling [mutant phenotype: PMID 10704439]
- MAD1 acts in nucleocytoplasmic transport [physical interaction: PMID 12473689]
- MAD1 has no recorded molecular function [no data found: GO_REF:0000015]
- MAD1 acts in negative regulation of protein import into nucleus during spindle assembly checkpoint [mutant phenotype: PMID 23177738]
- MAD1 acts in activation of mitotic cell cycle spindle assembly checkpoint [mutant phenotype: PMID 15802513]
Other statements:
- MAD1 (located in kinetochore) [direct assay: PMID 19139260]
- MAD1 (located in nucleus) [direct assay: PMID 7593191]